Organism: Homo sapiens

Complexes listed under this subunit:
TRAV24, [this subunit] [PDB; PDB:6cph]

Subunit: TRBC2